A pathway in Homo sapiens.

How the pathway is wired (the order is not curated; it follows the arrows of the diagram):
1. cholesterol [extracellular region] is converted to pregnenolone [extracellular region] (catalysed by CYP11A1 [extracellular region])
2. pregnenolone [extracellular region] is converted to progesterone [extracellular region] (catalysed by 3β-HSD2 (HSD3B2) [extracellular region])
3. pregnenolone [extracellular region] is converted to 17a Hydroxypregnenolone [extracellular region] (catalysed by CYP17A1 (17α-hydroxylase) [extracellular region])
4. 17a Hydroxypregnenolone [extracellular region] is converted to DHEA [extracellular region] (catalysed by CYP17A1 (C17,20-lyase) [extracellular region])
5. DHEA [extracellular region] is converted to Androstenedione [extracellular region] (catalysed by (HSD3B1, HSD3B2))
6. DHEA [extracellular region] is converted to androstenediol [extracellular region] (catalysed by AKR1C3 [extracellular region]; dashed line)
7. Androstenedione [extracellular region] is converted to estrone [extracellular region] (catalysed by Aromatase (CYP19A1) [extracellular region])
8. Androstenedione [extracellular region] is converted to Androstanedione [extracellular region] (catalysed by SRD5A2 [extracellular region])
9. Androstenedione [extracellular region] is converted to testosterone [extracellular region] (catalysed by HSD17B3 [extracellular region]; dashed line)
10. Androstanedione [extracellular region] is converted to 5α-Dihydro-testosterone [cardiomyocyte] (catalysed by HSD17B3 [extracellular region])
11. 5α-Dihydro-testosterone [cardiomyocyte] binds Androgen Receptor (AR) [nucleus]
12. 5α-Dihydro-testosterone [cardiomyocyte] is converted to 3α-Androstane-diol [cardiomyocyte] (catalysed by 3α-HSD [cardiomyocyte])
13. 5α-Dihydro-testosterone [cardiomyocyte] is converted to 3β-Androstane-diol [cardiomyocyte] (catalysed by 3β-HSD (HSD3B1) [cardiomyocyte])
14. 3α-Androstane-diol [cardiomyocyte] is converted to androsterone [cardiomyocyte] (catalysed by 17β-HSD (HSD17B14) [cardiomyocyte])
15. 3β-Androstane-diol [cardiomyocyte] is converted to Epiandrosterone [cardiomyocyte] (catalysed by 17β-HSD (HSD17B14) [cardiomyocyte])
16. testosterone [extracellular region] is converted to Androstenedione [extracellular region] (catalysed by HSD17B2 [extracellular region])
17. testosterone [extracellular region] is converted to Testosterone-sulfate [extracellular region] (catalysed by Sulfotransferase (SULT1A1) [extracellular region])
18. testosterone [extracellular region] is converted to Testosterone glucuronide [extracellular region] (catalysed by Aromatase (CYP19A1) [extracellular region])
19. testosterone [extracellular region] is converted to oestradiol [extracellular region] (catalysed by Glucuronosyl- transferase (UGT1A1) [extracellular region])
20. testosterone [extracellular region] is converted to 5β-Dihydro-testosterone [cardiomyocyte] (catalysed by SRD5A2/5β-reductase [extracellular region])
21. testosterone [extracellular region] is converted to 5α-Dihydro-testosterone [cardiomyocyte] (catalysed by SRD5A1/5α-reductase [extracellular region])
22. oestradiol [extracellular region] is converted to estrone [extracellular region] (catalysed by 17β-HSD (HSD17B14) [extracellular region])
23. 5β-Dihydro-testosterone [cardiomyocyte] is converted to 3β-Eticholane-diol [cardiomyocyte] (catalysed by 3β-HSD (HSD3B1) [cardiomyocyte])
24. 5β-Dihydro-testosterone [cardiomyocyte] is converted to 3α-Etiocholane-diol [cardiomyocyte] (catalysed by 3α-HSD [cardiomyocyte])
25. 3β-Eticholane-diol [cardiomyocyte] is converted to Epietiocholanolone [cardiomyocyte] (catalysed by 17β-HSD (HSD17B14) [cardiomyocyte])
26. 3α-Etiocholane-diol [cardiomyocyte] is converted to Etiocholanolone [cardiomyocyte] (catalysed by 17β-HSD [cardiomyocyte])
27. androstenediol [extracellular region] is converted to DHEA [extracellular region] (catalysed by HSD17B2 [extracellular region])
28. androstenediol [extracellular region] is converted to testosterone [extracellular region] (catalysed by HSD3B2 [extracellular region]; dashed line)

Members (15): HSD17B14, CYP19A1, HSD17B3, 3α-HSD, AKR1C3, CYP17A1, HSD17B2, 17β-HSD, SULT1A1, SRD5A1, HSD3B2, HSD3B1, CYP11A1, SRD5A2, UGT1A1

Compounds: progesterone (CHEBI:17026), Epiandrosterone (HMDB0000365), DHEA (CHEBI:28689), Testosterone glucuronide (CHEBI:28835), Epietiocholanolone (HMDB0000546), testosterone (CHEBI:17347), androsterone (Wikidata Q422469), Etiocholanolone (HMDB0000490), 3α-Androstane-diol (PubChem-compound 5879), Androstanedione (HMDB0000053), 3β-Androstane-diol (PubChem-compound 441302), 5β-Dihydro-testosterone (PubChem-compound 11302), oestradiol (CHEBI:23965), Testosterone-sulfate (PubChem-compound 119207), 3β-Eticholane-diol (PubChem-compound 247732), androstenediol (Wikidata Q2817108), cholesterol (CHEBI:16113), Androgen Receptor (AR) (HMDB0001624), 3α-Etiocholane-diol (PubChem-compound 5880), pregnenolone (CHEBI:16581), 17a Hydroxypregnenolone (HMDB0000363), Androstenedione (HMDB0000053), estrone (CHEBI:17263), 5α-Dihydro-testosterone (PubChem-compound 10635)

This is the pathway: Male steroid hormones in cardiomyocyte energy metabolism
Organism: Homo sapiens. WikiPathways WP5320.
Classified as: cardiac muscle cell; classic metabolic pathway

This pathway depicts the effect of testosterone and androstanedione on energy metabolism in cardiomyocytes.

Diagram labels: Nucleus; Cardiomyocyte
Literature for components:
- progesterone: PMID 25905257, 33273918
- DHEA: PMID 25905257, 23524847, 33273918
- testosterone: PMID 25905257, 23524847, 33273918
- HSD17B3: PMID 25905257, 23524847
- AKR1C3: PMID 23524847
- CYP17A1 (17α-hydroxylase): PMID 25905257, 33273918
- Androstanedione: PMID 25905257, 23524847
- HSD17B2: PMID 23524847
- SRD5A1/5α-reductase: PMID 23524847
- androstenediol: PMID 25905257, 23524847, 33273918
- 3β-HSD2 (HSD3B2): PMID 33273918
- cholesterol: PMID 25905257, 33273918
- Androgen Receptor (AR): PMID 27057074
- CYP17A1 (C17,20-lyase): PMID 25905257, 33273918
- pregnenolone: PMID 25905257, 33273918
- CYP11A1: PMID 25905257, 33273918
- 17a Hydroxypregnenolone: PMID 25905257, 33273918
- HSD17B3: PMID 25905257
- Androstenedione: PMID 25905257, 23524847, 33273918
- SRD5A2/5β-reductase: PMID 25905257, 23524847
- SRD5A1: PMID 23524847
- SRD5A2: PMID 25905257
References:
- Davey RA et al. (2016) Androgen Receptor Structure, Function and Biology: From Bench to Bedside. Clin Biochem Rev. PMID 27057074
- Carbajal-García A et al. (2020) Androgen Effects on the Adrenergic System of the Vascular, Airway, and Cardiac Myocytes and Their Relevance in Pathological Processes. Int J Endocrinol. PMID 33273918
- Ishizaki F et al. (2013) Androgen deprivation promotes intratumoral synthesis of dihydrotestosterone from androgen metabolites in prostate cancer. Sci Rep. PMID 23524847
- McEwan IJ et al. (2021) Androgen Physiology: Receptor and Metabolic Disorders. . PMID 25905257